aas, fused 2-acylglycerophospho-ethanolamine acyl transferase/acyl-acyl carrier protein synthetase (Escherichia coli K-12)

Lipid-related gene in the LIPID MAPS Proteome Database (LMP007767). Gene ID 947315. UniProt P31119.

Synonyms: ECK2832; JW2804
Summary: The protein contains bound ACP. [More information is available at EcoCyc: EG11679].
Catalytic Activity: Acyl-[acyl-carrier-protein] + O-(2-acyl-sn- glycero-3-phospho)ethanolamine = [acyl-carrier-protein] + O-(1- beta-acyl-2-acyl-sn-glycero-3-phospho)ethanolamine. {ECO:0000255 HAMAP-Rule:MF_01162}.
Catalytic Activity: ATP + an acid + [acyl-carrier-protein] = AMP + diphosphate + acyl-[acyl-carrier-protein]. {ECO:0000255 HAMAP- Rule:MF_01162}.
Function: Plays a role in lysophospholipid acylation. Transfers fatty acids to the 1-position via an enzyme-bound acyl-ACP intermediate in the presence of ATP and magnesium. Its physiological function is to regenerate phosphatidylethanolamine from 2-acyl-glycero-3-phosphoethanolamine (2-acyl-GPE) formed by transacylation reactions or degradation by phospholipase A1. {ECO:0000255 HAMAP-Rule:MF_01162, ECO:0000269 PubMed:1649829}.
Similarity: In the C-terminal section; belongs to the ATP- dependent AMP-binding enzyme family. {ECO:0000255 HAMAP- Rule:MF_01162}.
Similarity: In the N-terminal section; belongs to the 2-acyl-GPE acetyltransferase family. {ECO:0000255 HAMAP-Rule:MF_01162}.
Subcellular Location: Cell inner membrane; Multi-pass membrane protein.
KEGG pathways: Fatty acid degradation; Glycerophospholipid metabolism
GO function: acyl-[acyl-carrier-protein]-phospholipid O-acyltransferase activity (IDA); ATP binding (IEA); long-chain fatty acid [acyl-carrier-protein] ligase activity (IDA)
GO process: fatty acid metabolic process (IGI); phospholipid biosynthetic process (IGI)
GO component: integral component of membrane (IDA); plasma membrane (IEA)
Domains: AMP-binding, conserved site; AMP-dependent synthetase/ligase; Bifunctional_Aas; Phospholipid/glycerol acyltransferase